EC 3.4.22.27: cathepsin S (BRENDA) (part 15 of 19)
Reaction: similar to cathepsin L, but with much less activity on Z-Phe-Arg-/-NHMec, and additional information activity on the Z-Val-Val-Arg-/- compound

KM:
- 0.00048 mM for GRWHIVGLRWE-Lys(2,4-dinitrophenyl)-D-Arg-NH2 (0.02 mM substrate, 1.3 nM CatS, 50 mM sodium acetate, 4 mM dithiothreitol, pH 5.5, 37°C); Homo sapiens [Luetzner 2008]
- 0.00073 mM for GRWHTVG-norleucine-RWE-Lys(2,4-dinitrophenyl)-D-Arg-NH2 (0.02 mM substrate, 1.3 nM CatS, 50 mM sodium acetate, 4 mM dithiothreitol, pH 5.5, 37°C); Homo sapiens [Luetzner 2008]
- 0.00105 mM for GRWHTVGLKWE-Lys(2,4-dinitrophenyl)-D-Arg-NH2 (0.02 mM substrate, 1.3 nM CatS, 50 mM sodium acetate, 4 mM dithiothreitol, pH 5.5, 37°C); Homo sapiens [Luetzner 2008]
- 0.00131 mM for GRWHTVGLPWE-Lys(2,4-dinitrophenyl)-D-Arg-NH2 (0.02 mM substrate, 1.3 nM CatS, 50 mM sodium acetate, 4 mM dithiothreitol, pH 5.5, 37°C); Homo sapiens [Luetzner 2008]
- 0.00142 mM for GRWHFVGLRWE-Lys(2,4-dinitrophenyl)-D-Arg-NH2 (0.02 mM substrate, 1.3 nM CatS, 50 mM sodium acetate, 4 mM dithiothreitol, pH 5.5, 37°C); Homo sapiens [Luetzner 2008]
- 0.0015 mM for GRWHTVGLIWE-Lys(2,4-dinitrophenyl)-D-Arg-NH2 (0.02 mM substrate, 1.3 nM CatS, 50 mM sodium acetate, 4 mM dithiothreitol, pH 5.5, 37°C); Homo sapiens [Luetzner 2008]
- 0.0015 mM for o-aminobenzoic acid-Leu-Glu-Gln-(N-[2,4-dinitrophenyl]ethylenediamine); Homo sapiens [Oliveira 2010]
- 0.0016 mM for GRWH-norleucine-VGLRWE-Lys(2,4-dinitrophenyl)-D-Arg-NH2 (0.02 mM substrate, 1.3 nM CatS, 50 mM sodium acetate, 4 mM dithiothreitol, pH 5.5, 37°C); Homo sapiens [Luetzner 2008]
- 0.00171 mM for GRWHTVG-citrulline-RWE-Lys(2,4-dinitrophenyl)-D-Arg-NH2 (0.02 mM substrate, 1.3 nM CatS, 50 mM sodium acetate, 4 mM dithiothreitol, pH 5.5, 37°C); Homo sapiens [Luetzner 2008]
- 0.00188 mM for GRWHDVGLRWE-Lys(2,4-dinitrophenyl)-D-Arg-NH2 (0.02 mM substrate, 1.3 nM CatS, 50 mM sodium acetate, 4 mM dithiothreitol, pH 5.5, 37°C); Homo sapiens [Luetzner 2008]
- 0.00194 mM for GRWHKVGLRWE-Lys(2,4-dinitrophenyl)-D-Arg-NH2 (0.02 mM substrate, 1.3 nM CatS, 50 mM sodium acetate, 4 mM dithiothreitol, pH 5.5, 37°C); Homo sapiens [Luetzner 2008]
- 0.00198 mM for GRWHTVGIRWE-Lys(2,4-dinitrophenyl)-D-Arg-NH2 (0.02 mM substrate, 1.3 nM CatS, 50 mM sodium acetate, 4 mM dithiothreitol, pH 5.5, 37°C); Homo sapiens [Luetzner 2008]
- 0.0021 mM for GRWHTFGLRWE-Lys(2,4-dinitrophenyl)-D-Arg-NH2 (0.02 mM substrate, 1.3 nM CatS, 50 mM sodium acetate, 4 mM dithiothreitol, pH 5.5, 37°C); Homo sapiens [Luetzner 2008]
- 0.00237 mM for GRWHTVGLRWE-Lys(2,4-dinitrophenyl)-D-Arg-NH2 (0.02 mM substrate, 1.3 nM CatS, 50 mM sodium acetate, 4 mM dithiothreitol, pH 5.5, 37°C); Homo sapiens [Luetzner 2008]
- 0.00237 mM for GRWHTVGVRWE-Lys(2,4-dinitrophenyl)-D-Arg-NH2 (0.02 mM substrate, 1.3 nM CatS, 50 mM sodium acetate, 4 mM dithiothreitol, pH 5.5, 37°C); Homo sapiens [Luetzner 2008]
- 0.00244 mM for GRWHTVGRRWE-Lys(2,4-dinitrophenyl)-D-Arg-NH2 (0.02 mM substrate, 1.3 nM CatS, 50 mM sodium acetate, 4 mM dithiothreitol, pH 5.5, 37°C); Homo sapiens [Luetzner 2008]
- 0.00258 mM for GRWHTVFLRWE-Lys(2,4-dinitrophenyl)-D-Arg-NH2 (0.02 mM substrate, 1.3 nM CatS, 50 mM sodium acetate, 4 mM dithiothreitol, pH 5.5, 37°C); Homo sapiens [Luetzner 2008]
- 0.00259 mM for GRWHTVGLQWE-Lys(2,4-dinitrophenyl)-D-Arg-NH2 (0.02 mM substrate, 1.3 nM CatS, 50 mM sodium acetate, 4 mM dithiothreitol, pH 5.5, 37°C); Homo sapiens [Luetzner 2008]
- 0.00276 mM for GRWHVVGLRWE-Lys(2,4-dinitrophenyl)-D-Arg-NH2 (0.02 mM substrate, 1.3 nM CatS, 50 mM sodium acetate, 4 mM dithiothreitol, pH 5.5, 37°C); Homo sapiens [Luetzner 2008]
- 0.0028 mM for GRWHTVDLRWE-Lys(2,4-dinitrophenyl)-D-Arg-NH2 (0.02 mM substrate, 1.3 nM CatS, 50 mM sodium acetate, 4 mM dithiothreitol, pH 5.5, 37°C); Homo sapiens [Luetzner 2008]
- 0.00312 mM for GRWHTVGLHWE-Lys(2,4-dinitrophenyl)-D-Arg-NH2 (0.02 mM substrate, 1.3 nM CatS, 50 mM sodium acetate, 4 mM dithiothreitol, pH 5.5, 37°C); Homo sapiens [Luetzner 2008]
- 0.00314 mM for GRWHTVGLDWE-Lys(2,4-dinitrophenyl)-D-Arg-NH2 (0.02 mM substrate, 1.3 nM CatS, 50 mM sodium acetate, 4 mM dithiothreitol, pH 5.5, 37°C); Homo sapiens [Luetzner 2008]
- 0.00324 mM for GRWHPVGLRWE-Lys(2,4-dinitrophenyl)-D-Arg-NH2 (0.02 mM substrate, 1.3 nM CatS, 50 mM sodium acetate, 4 mM dithiothreitol, pH 5.5, 37°C); Homo sapiens [Luetzner 2008]
- 0.0034 mM for benzyloxycarbonyl-Leu-Leu-Arg-7-amido-4-methylcoumarin (pH 6.5, 25°C); Homo sapiens [Brömme 1993]
- 0.00395 mM for GRWHTIGLRWE-Lys(2,4-dinitrophenyl)-D-Arg-NH2 (0.02 mM substrate, 1.3 nM CatS, 50 mM sodium acetate, 4 mM dithiothreitol, pH 5.5, 37°C); Homo sapiens [Luetzner 2008]
- 0.00418 mM for GRWHT-norleucine-GLRWE-Lys(2,4-dinitrophenyl)-D-Arg-NH2 (0.02 mM substrate, 1.3 nM CatS, 50 mM sodium acetate, 4 mM dithiothreitol, pH 5.5, 37°C); Homo sapiens [Luetzner 2008]
- 0.0048 mM for GRWHTVGFRWE-Lys(2,4-dinitrophenyl)-D-Arg-NH2 (0.02 mM substrate, 1.3 nM CatS, 50 mM sodium acetate, 4 mM dithiothreitol, pH 5.5, 37°C); Homo sapiens [Luetzner 2008]
- 0.00506 mM for GRWHTVTLRWE-Lys(2,4-dinitrophenyl)-D-Arg-NH2 (0.02 mM substrate, 1.3 nM CatS, 50 mM sodium acetate, 4 mM dithiothreitol, pH 5.5, 37°C); Homo sapiens [Luetzner 2008]
- 0.00512 mM for GRWHTVILRWE-Lys(2,4-dinitrophenyl)-D-Arg-NH2 (0.02 mM substrate, 1.3 nM CatS, 50 mM sodium acetate, 4 mM dithiothreitol, pH 5.5, 37°C); Homo sapiens [Luetzner 2008]
- 0.00514 mM for GRWHGVGLRWE-Lys(2,4-dinitrophenyl)-D-Arg-NH2 (0.02 mM substrate, 1.3 nM CatS, 50 mM sodium acetate, 4 mM dithiothreitol, pH 5.5, 37°C); Homo sapiens [Luetzner 2008]
- 0.00525 mM for GRWHTVGKRWE-Lys(2,4-dinitrophenyl)-D-Arg-NH2 (0.02 mM substrate, 1.3 nM CatS, 50 mM sodium acetate, 4 mM dithiothreitol, pH 5.5, 37°C); Homo sapiens [Luetzner 2008]
- 0.00527 mM for GRWHTVGLFWE-Lys(2,4-dinitrophenyl)-D-Arg-NH2 (0.02 mM substrate, 1.3 nM CatS, 50 mM sodium acetate, 4 mM dithiothreitol, pH 5.5, 37°C); Homo sapiens [Luetzner 2008]
- 0.00556 mM for (7-methoxycoumarin-4-yl)-acetyl-GRWPPMGLPWEK(2,4-dinitrophenyl)-D-Arg-NH2; Homo sapiens [Luetzner 2008]
- 0.00591 mM for GRWHTPGLRWE-Lys(2,4-dinitrophenyl)-D-Arg-NH2 (0.02 mM substrate, 1.3 nM CatS, 50 mM sodium acetate, 4 mM dithiothreitol, pH 5.5, 37°C); Homo sapiens [Luetzner 2008]
- 0.006 mM for benzyloxycarbonyl-Val-Val-Arg-7-amido-4-methylcoumarin (pH 5.0, room temperature); Bos taurus [Baker 2003]
- 0.0073 mM for tert-butyloxycarbonyl-Phe-Leu-Arg-7-amido-4-methylcoumarin (pH 6.5, 25°C); Bos taurus [Brömme 1989]
- 0.00779 mM for GRWHTMGLRWE-Lys(2,4-dinitrophenyl)-D-Arg-NH2 (0.02 mM substrate, 1.3 nM CatS, 50 mM sodium acetate, 4 mM dithiothreitol, pH 5.5, 37°C); Homo sapiens [Luetzner 2008]
- 0.00782 mM for GRWHTKGLRWE-Lys(2,4-dinitrophenyl)-D-Arg-NH2 (0.02 mM substrate, 1.3 nM CatS, 50 mM sodium acetate, 4 mM dithiothreitol, pH 5.5, 37°C); Homo sapiens [Luetzner 2008]
- 0.0081 mM for benzoyl-Phe-Val-Arg-7-amido-4-methylcoumarin (pH 6.5, 25°C); Bos taurus [Brömme 1989]
- 0.0082 mM for GRWHTVGLRFE-Lys(2,4-dinitrophenyl)-D-Arg-NH2 (0.02 mM substrate, 1.3 nM CatS, 50 mM sodium acetate, 4 mM dithiothreitol, pH 5.5, 37°C); Homo sapiens [Luetzner 2008]
- 0.0082 mM for GRWHTVGLRIE-Lys(2,4-dinitrophenyl)-D-Arg-NH2 (0.02 mM substrate, 1.3 nM CatS, 50 mM sodium acetate, 4 mM dithiothreitol, pH 5.5, 37°C); Homo sapiens [Luetzner 2008]
- 0.0093 mM for GRWHTTGLRWE-Lys(2,4-dinitrophenyl)-D-Arg-NH2 (0.02 mM substrate, 1.3 nM CatS, 50 mM sodium acetate, 4 mM dithiothreitol, pH 5.5, 37°C); Homo sapiens [Luetzner 2008]
- 0.01047 mM for GRWHTV-norleucine-LRWE-Lys(2,4-dinitrophenyl)-D-Arg-NH2 (0.02 mM substrate, 1.3 nM CatS, 50 mM sodium acetate, 4 mM dithiothreitol, pH 5.5, 37°C); Homo sapiens [Luetzner 2008]
- 0.011 mM for benzyloxycarbonyl-Val-Val-Arg-7-amido-4-methylcoumarin (pH 5.0, room temperature); Mus musculus [Baker 2003]
- 0.01154 mM for GRWHTVGLRRE-Lys(2,4-dinitrophenyl)-D-Arg-NH2 (0.02 mM substrate, 1.3 nM CatS, 50 mM sodium acetate, 4 mM dithiothreitol, pH 5.5, 37°C); Homo sapiens [Luetzner 2008]
- 0.0121 mM for benzyloxycarbonyl-Phe-Val-Arg-7-amido-4-methylcoumarin (pH 6.5, 25°C); Homo sapiens [Brömme 1993]
- 0.01237 mM for GRWHTDGLRWE-Lys(2,4-dinitrophenyl)-D-Arg-NH2 (0.02 mM substrate, 1.3 nM CatS, 50 mM sodium acetate, 4 mM dithiothreitol, pH 5.5, 37°C); Homo sapiens [Luetzner 2008]
- 0.0125 mM for benzyloxycarbonyl-Phe-Val-Arg-7-amido-4-methylcoumarin (in 50 mM sodium phosphate buffer, pH 6.5, containing 2.5 mM EDTA and 0.1% PEG-6000); Homo sapiens [Novinec 2007]
- 0.01286 mM for GRWHTGGLRWE-Lys(2,4-dinitrophenyl)-D-Arg-NH2 (0.02 mM substrate, 1.3 nM CatS, 50 mM sodium acetate, 4 mM dithiothreitol, pH 5.5, 37°C); Homo sapiens [Luetzner 2008]
- 0.013 mM for benzyloxycarbonyl-Val-Val-Arg-7-amido-4-methylcoumarin (pH 5.0, room temperature); Canis lupus familiaris [Baker 2003]
- 0.014 mM for benzyloxycarbonyl-Val-Val-Arg-7-amido-4-methylcoumarin (pH 5.0, room temperature); Homo sapiens [Baker 2003]
- 0.0147 mM for benzyloxycarbonyl-Phe-Arg-7-amido-4-methylcoumarin (pH 6.5, 25°C); Bos taurus [Brömme 1989]
- 0.01493 mM for GRWHTVGLRHE-Lys(2,4-dinitrophenyl)-D-Arg-NH2 (0.02 mM substrate, 1.3 nM CatS, 50 mM sodium acetate, 4 mM dithiothreitol, pH 5.5, 37°C); Homo sapiens [Luetzner 2008]
- 0.0158 mM for benzyloxycarbonyl-Val-Val-Arg-7-amido-4-methylcoumarin; Homo sapiens [Brömme 1996]
- 0.01648 mM for GRWHTVGLRGE-Lys(2,4-dinitrophenyl)-D-Arg-NH2 (0.02 mM substrate, 1.3 nM CatS, 50 mM sodium acetate, 4 mM dithiothreitol, pH 5.5, 37°C); Homo sapiens [Luetzner 2008]
- 0.01668 mM for GRWHTVGLRDE-Lys(2,4-dinitrophenyl)-D-Arg-NH2 (0.02 mM substrate, 1.3 nM CatS, 50 mM sodium acetate, 4 mM dithiothreitol, pH 5.5, 37°C); Homo sapiens [Luetzner 2008]
- 0.017 mM for (4-methyl-7-[[(2S)-2-(4-[(1S)-1-(4-methylcyclohexyl)-1-[(thiophen-3-ylcarbonyl)amino]ethyl]-1H-1,2,3-triazol-1-yl)hexanoyl]amino]-2-oxo-2H-chromen-3-yl)acetic acid; Homo sapiens [Patterson 2006]
- 0.0175 mM for benzyloxycarbonyl-Val-Val-Arg-7-amido-4-methylcoumarin (pH 6.5, 25°C); Bos taurus [Brömme 1989]
- 0.0177 mM for benzyloxycarbonyl-Val-Val-Arg-7-amido-4-methylcoumarin (pH 6.5, 25°C); Homo sapiens [Brömme 1993]
- 0.0182 mM for benzyloxycarbonyl-Phe-Arg-7-amido-4-methylcoumarin; Homo sapiens [Brömme 1996]
- 0.0184 mM for benzyloxycarbonyl-Val-Val-Arg-7-amido-4-methylcoumarin (at pH 6.5 and 37°C); Homo sapiens [Kramer 2007]
- 0.019 mM for benzyloxycarbonyl-Phe-Arg-7-amido-4-methylcoumarin (pH 7.5, 37°C); Rattus norvegicus [Schmid 1997]
- 0.01998 mM for GRWHTVPLRWE-Lys(2,4-dinitrophenyl)-D-Arg-NH2 (0.02 mM substrate, 1.3 nM CatS, 50 mM sodium acetate, 4 mM dithiothreitol, pH 5.5, 37°C); Homo sapiens [Luetzner 2008]
- 0.0208 mM for benzyloxycarbonyl-Phe-Arg-7-amido-4-methylcoumarin (pH 6.5, 25°C); Homo sapiens [Brömme 1993]
- 0.024 mM for benzyloxycarbonyl-Val-Val-Arg-7-amido-4-methylcoumarin (pH 5.0, room temperature); Saimiri boliviensis [Baker 2003]
- 0.0249 mM for GRWHTVQLRWE-Lys(2,4-dinitrophenyl)-D-Arg-NH2 (0.02 mM substrate, 1.3 nM CatS, 50 mM sodium acetate, 4 mM dithiothreitol, pH 5.5, 37°C); Homo sapiens [Luetzner 2008]
- 0.02747 mM for GRWHTVKLRWE-Lys(2,4-dinitrophenyl)-D-Arg-NH2 (0.02 mM substrate, 1.3 nM CatS, 50 mM sodium acetate, 4 mM dithiothreitol, pH 5.5, 37°C); Homo sapiens [Luetzner 2008]
- 0.0375 mM for tert-butyloxycarbonyl-Phe-Phe-Arg-7-amido-4-methylcoumarin (pH 6.5, 25°C); Bos taurus [Brömme 1989]
- 0.03787 mM for GRWHTVGLRKE-Lys(2,4-dinitrophenyl)-D-Arg-NH2 (0.02 mM substrate, 1.3 nM CatS, 50 mM sodium acetate, 4 mM dithiothreitol, pH 5.5, 37°C); Homo sapiens [Luetzner 2008]
- 0.04 mM for GRWHKISVRWE (in 0.1 M citrate buffer, pH 5.5 containing 4 mM dithiothreitol, at 37°C); Homo sapiens [Rueckrich 2006]
- 0.042 mM for benzyloxycarbonyl-Phe-Arg-7-amido-4-methylcoumarin (pH 5.5, 30°C); Bos taurus [Kirschke 1986]
- 0.057 mM for (7-[[(2S)-2-(4-[(1S)-1-cyclohexyl-1-[(phenylcarbonyl)amino]ethyl]-1H-1,2,3-triazol-1-yl)hexanoyl]amino]-4-methyl-2-oxo-2H-chromen-3-yl)acetic acid; Homo sapiens [Patterson 2006]
- 0.09 mM for GRWHKLSVRWE (in 0.1 M citrate buffer, pH 5.5 containing 4 mM dithiothreitol, at 37°C); Homo sapiens [Rueckrich 2006]
- 0.13 mM for (7-[[(2S)-2-(4-[(1S)-1-cyclohexyl-1-[(thiophen-3-ylcarbonyl)amino]ethyl]-1H-1,2,3-triazol-1-yl)hexanoyl]amino]-4-methyl-2-oxo-2H-chromen-3-yl)acetic acid; Homo sapiens [Patterson 2006]
- 0.17 mM for GRWHKFSVRWE (in 0.1 M citrate buffer, pH 5.5 containing 4 mM dithiothreitol, at 37°C); Homo sapiens [Rueckrich 2006]
- 0.288 mM for benzyloxycarbonyl-Val-Val-Arg-7-amido-4-methylcoumarin (pH 7.5, 37°C); Rattus norvegicus [Schmid 1997]
- 0.3 mM for (7-[[(2S)-2-(4-[(1S)-1,2-dimethyl-1-[(thiophen-3-ylcarbonyl)amino]propyl]-1H-1,2,3-triazol-1-yl)hexanoyl]amino]-4-methyl-2-oxo-2H-chromen-3-yl)acetic acid; Homo sapiens [Patterson 2006]
- 0.41 mM for (7-[[(2S)-2-(4-[(1S)-1,2-dimethyl-1-[(phenylcarbonyl)amino]propyl]-1H-1,2,3-triazol-1-yl)hexanoyl]amino]-4-methyl-2-oxo-2H-chromen-3-yl)acetic acid; Homo sapiens [Patterson 2006]

kcat:
- 0.000000000583 s-1 for gelatin (alpha-chain); Oryctolagus cuniculus [Maciewicz 1988]
- 0.000000011 s-1 for azocasein (in presence of urea); Oryctolagus cuniculus [Maciewicz 1988]
- 0.000000548 s-1 for Collagen (alpha-chain); Oryctolagus cuniculus [Maciewicz 1988]
- 0.02 s-1 for benzoyl-Phe-Val-Arg-7-amido-4-methylcoumarin; Oryctolagus cuniculus [Maciewicz 1988]
- 0.0283 s-1 for benzyloxycarbonyl-Phe-Arg-7-amido-4-methylcoumarin; Oryctolagus cuniculus [Maciewicz 1988]
- 0.2 s-1 for (7-[[(2S)-2-(4-[(1S)-1-cyclohexyl-1-[(phenylcarbonyl)amino]ethyl]-1H-1,2,3-triazol-1-yl)hexanoyl]amino]-4-methyl-2-oxo-2H-chromen-3-yl)acetic acid; Homo sapiens [Patterson 2006]
- 0.22 s-1 for (7-[[(2S)-2-(4-[(1S)-1-cyclohexyl-1-[(thiophen-3-ylcarbonyl)amino]ethyl]-1H-1,2,3-triazol-1-yl)hexanoyl]amino]-4-methyl-2-oxo-2H-chromen-3-yl)acetic acid; Homo sapiens [Patterson 2006]
- 0.45 s-1 for (7-[[(2S)-2-(4-[(1S)-1,2-dimethyl-1-[(phenylcarbonyl)amino]propyl]-1H-1,2,3-triazol-1-yl)hexanoyl]amino]-4-methyl-2-oxo-2H-chromen-3-yl)acetic acid; Homo sapiens [Patterson 2006]
- 0.46 s-1 for (4-methyl-7-[[(2S)-2-(4-[(1S)-1-(4-methylcyclohexyl)-1-[(thiophen-3-ylcarbonyl)amino]ethyl]-1H-1,2,3-triazol-1-yl)hexanoyl]amino]-2-oxo-2H-chromen-3-yl)acetic acid; Homo sapiens [Patterson 2006]
- 0.77 s-1 for (7-[[(2S)-2-(4-[(1S)-1,2-dimethyl-1-[(thiophen-3-ylcarbonyl)amino]propyl]-1H-1,2,3-triazol-1-yl)hexanoyl]amino]-4-methyl-2-oxo-2H-chromen-3-yl)acetic acid; Homo sapiens [Patterson 2006]
- 1.1 s-1 for benzyloxycarbonyl-Leu-Leu-Arg-7-amido-4-methylcoumarin (pH 6.5, 25°C); Homo sapiens [Brömme 1993]
- 1.6 s-1 for benzyloxycarbonyl-Phe-Arg-7-amido-4-methylcoumarin; Homo sapiens [Brömme 1996]
- 11 s-1 for GRWHKFSVRWE (in 0.1 M citrate buffer, pH 5.5 containing 4 mM dithiothreitol, at 37°C); Homo sapiens [Rueckrich 2006]
- 12.4 s-1 for benzyloxycarbonyl-Val-Val-Arg-7-amido-4-methylcoumarin (pH 5.0, room temperature); Canis lupus familiaris [Baker 2003]
- 13 s-1 for benzoyl-Phe-Val-Arg-7-amido-4-methylcoumarin (pH 6.5, 25°C); Bos taurus [Brömme 1989]
- 14.4 s-1 for benzyloxycarbonyl-Val-Val-Arg-7-amido-4-methylcoumarin (pH 6.5, 25°C); Homo sapiens [Brömme 1993]
- 15.1 s-1 for benzyloxycarbonyl-L-Val-L-Val-L-Arg-7-amido-4-methylcoumarin (pH 5.0, room temperature); Bos taurus [Baker 2003]
- 2 s-1 for benzyloxycarbonyl-Phe-Arg-7-amido-4-methylcoumarin (pH 6.5, 25°C); Homo sapiens [Brömme 1993]
- 2.5 s-1 for o-aminobenzoic acid-Leu-Glu-Gln-(N-[2,4-dinitrophenyl]ethylenediamine); Homo sapiens [Oliveira 2010]
- 2.9 s-1 for benzyloxycarbonyl-Phe-Val-Arg-7-amido-4-methylcoumarin (pH 6.5, 25°C); Homo sapiens [Brömme 1993]
- 20.3 s-1 for benzyloxycarbonyl-Val-Val-Arg-7-amido-4-methylcoumarin (pH 5.0, room temperature); Mus musculus, Homo sapiens [Baker 2003]
- 21 s-1 for benzyloxycarbonyl-Val-Val-Arg-7-amido-4-methylcoumarin; Homo sapiens [Brömme 1996]
- 3 s-1 for GRWHKISVRWE (in 0.1 M citrate buffer, pH 5.5 containing 4 mM dithiothreitol, at 37°C); Homo sapiens [Rueckrich 2006]
- 3.3 s-1 for butyloxycarbonyl-L-Phe-L-Phe-L-Arg-7-amido-4-methylcoumarin (pH 6.5, 25°C); Homo sapiens [Brömme 1993]
- 30 s-1 for butyloxycarbonyl-Val-Leu-Lys-7-amido-4-methylcoumarin; Rattus norvegicus [Mason 2001]
- 33.1 s-1 for benzyloxycarbonyl-Val-Val-Arg-7-amido-4-methylcoumarin (pH 5.0, room temperature); Saimiri boliviensis [Baker 2003]
- 4.7 s-1 for benzyloxycarbonyl-Phe-Arg-7-amido-4-methylcoumarin (pH 6.5, 25°C); Bos taurus [Brömme 1989]
- 40.5 s-1 for benzyloxycarbonyl-L-Val-L-Val-L-Arg-7-amido-4-methylcoumarin (pH 6.5, 25°C); Bos taurus [Brömme 1989]
- 44 s-1 for GRWHKLSVRWE (in 0.1 M citrate buffer, pH 5.5 containing 4 mM dithiothreitol, at 37°C); Homo sapiens [Rueckrich 2006]
- 5.666 s-1 for (7-methoxycoumarin-4-yl)-acetyl-GRWPPMGLPWEK(2,4-dinitrophenyl)-D-Arg-NH2; Homo sapiens [Luetzner 2008]
- 6.1 s-1 for tert-butyloxycarbonyl-Phe-Leu-Arg-7-amido-4-methylcoumarin (pH 6.5, 25°C); Bos taurus [Brömme 1989]
- 65 s-1 for butyloxycarbonyl-Val-Leu-Lys-7-amido-4-methylcoumarin; Rattus norvegicus [Mason 2001]
- 7 s-1 for benzyloxycarbonyl-Phe-Arg-7-amido-4-methylcoumarin (pH 5.5, 30°C); Bos taurus [Kirschke 1986]
- 8.6 s-1 for tert-butyloxycarbonyl-Phe-Phe-Arg-7-amido-4-methylcoumarin (pH 6.5, 25°C); Bos taurus [Brömme 1989]

kcat/KM:
- 1083 mM-1 s-1 for o-aminobenzoic acid-His-Leu-Val-Glu-Ala-Gln-(N-[2,4-dinitrophenyl]ethylenediamine); Homo sapiens [Oliveira 2010]
- 1248 mM-1 s-1 for o-aminobenzoic acid-Ala-Thr-Pro-Leu-Leu-Met-Gln-(N-[2,4-dinitrophenyl]ethylenediamine); Homo sapiens [Oliveira 2010]
- 135 mM-1 s-1 for o-aminobenzoic acid-Leu-Phe-Glu-Lys-Gln-N-(2,4-dinitrophenyl)ethylendiamine; Homo sapiens [Coppini 2010]
- 141 mM-1 s-1 for o-aminobenzoic acid-Leu-Tyr-Leu-Val-Cys-Gly-Gln-(N-[2,4-dinitrophenyl]ethylenediamine); Homo sapiens [Oliveira 2010]
- 1670 mM-1 s-1 for o-aminobenzoic acid-Leu-Glu-Gln-(N-[2,4-dinitrophenyl]ethylenediamine); Homo sapiens [Oliveira 2010]
- 1733 mM-1 s-1 for o-aminobenzoic acid-Val-Leu-Phe-Glu-Lys-Lys-Val-Tyr-Leu-Gln-N-(2,4-dinitrophenyl)ethylendiamine; Homo sapiens [Coppini 2010]
- 1920 mM-1 s-1 for o-aminobenzoic acid-Ser-Arg-His-Ser-Leu-Glu-Gln-(N-[2,4-dinitrophenyl]ethylenediamine); Homo sapiens [Oliveira 2010]
- 198 mM-1 s-1 for o-aminobenzoic acid-Val-Leu-Phe-Glu-Lys-Gln-N-(2,4-dinitrophenyl)ethylendiamine; Homo sapiens [Coppini 2010]
- 2000 mM-1 s-1 for o-aminobenzoic acid-Leu-Arg-Met-Lys-Leu-Pro-Gln-(N-[2,4-dinitrophenyl]ethylenediamine); Homo sapiens [Oliveira 2010]
- 312 mM-1 s-1 for o-aminobenzoic acid-Gly-Arg-Leu-Asp-Lys-Leu-Gln-(N-[2,4-dinitrophenyl]ethylenediamine); Homo sapiens [Oliveira 2010]
- 5599 mM-1 s-1 for o-aminobenzoic acid-Lys-Pro-Pro-Val-Val-Leu-Leu-Pro-Asp-Gln-N-(2,4-dinitrophenyl)ethylendiamine; Homo sapiens [Coppini 2010]
- 66 mM-1 s-1 for o-aminobenzoic acid-Phe-Val-Asn-Gln-His-Leu-Gln-(N-[2,4-dinitrophenyl]ethylenediamine); Homo sapiens [Oliveira 2010]
- 706 mM-1 s-1 for o-aminobenzoic acid-Leu-Gln-Leu-Glu-Asn-Leu-Gln-(N-[2,4-dinitrophenyl]ethylenediamine); Homo sapiens [Oliveira 2010]
- 866 mM-1 s-1 for o-aminobenzoic acid-His-Leu-Val-Glu-Ala-Leu-Tyr-Gln-(N-[2,4-dinitrophenyl]ethylenediamine); Homo sapiens [Oliveira 2010]
- 923 mM-1 s-1 for o-aminobenzoic acid-Lys-Pro-Val-Ser-Thr-Glu-Gln-Leu-Ala-Gln-N-(2,4-dinitrophenyl)ethylendiamine; Homo sapiens [Coppini 2010]
- 98 mM-1 s-1 for o-aminobenzoic acid-Gly-Phe-Phe-Val-Thr-Thr-Pro-Gln-(N-[2,4-dinitrophenyl]ethylenediamine); Homo sapiens [Oliveira 2010]

Specific activity:
- CATS protein expression increases in the cerebral cortex, the cerebellum and the hippocampus, the proform is the predominant enzymatic form in all analyzed age groups; Mus musculus [Wendt 2008]
- CATS transcript and protein are strongly increased between 3 and 5 months of age in the central nervous system of SOD1-G93A transgenic mice with amyotrophic lateral sclerosis; Mus musculus [Wendt 2008]
- CTSS circulating levels are increased in obese individuals and decreased following weight loss induced by gastric surgery; Homo sapiens [Spielmann 2008]
- CTSS contributes independently to plasma Apo-A1 and HDL-Clevels in both healthy and obese populations, with the most prominent CTSS polymorphism (rs10888390) explaining 3.8% of the variance in plasma Apo-A1 phenotype levels in obese women; Homo sapiens [Spielmann 2008]
- CTSS sequence variations are associated with two human metabolic risk factors for cardiovascular diseases, plasma Apo-A1 and HDL-C concentrations; Homo sapiens [Spielmann 2008]
- CTSS sequence variations are associated with two human metabolic risk factors for cardiovascular diseases: plasma Apo-A1 and HDL-C concentrations; Homo sapiens [Spielmann 2008]
- Cat S activity quantification in serum of healthy persons and atherosclerosis and/or diabetes patients, non-atheroma, and atheroma patients with myocardial infarction, overview; Homo sapiens [Liu 2006]
- an independent obese adult population, associations between 3 CTSS variants (rs10888390, rs10888394 and rs1136774) and plasma Apo-A1 levels in women are found; Homo sapiens [Spielmann 2008]
- cathepsin S genotypes are associated with Apo-A1 and HDL-cholesterol in lean and obese French populations; Homo sapiens [Spielmann 2008]
- cathepsin S, a cellular enzyme shows enhanced expression in pathogenic conditions; Ovis aries [Polyakova 2009]
- dendritic and B-cells show significantly lower endosomal CatS activity compared with macrophages, the CatS activity in endosomal extracts from macrophages is 10times higher than in the corresponding extracts from B-cell line and even 30times higher than in endosomal fractions from dendritic cells, CatS activity differs not only between the different types of antigen presenting sells but also between endosomal and lysosomal compartments of one cell type; Homo sapiens [Luetzner 2008]
- expression and activity of CATS is upregulated in the spinal cord during the development and progression of neuropathic pain in the CNS of the rat 5th lumbar spinal nerve transection model after the lesion, the strongest increase in protein content is found in the thoracic segment (63.6%); Rattus norvegicus [Leichsenring 2008]
- in a lean cohort, which corresponds to a general French population, significant associations between the rs11576175 variant and the plasma Apo-A1 and HDL-C in women and men are identified; Homo sapiens [Spielmann 2008]
- in a transgenic mouse model of amyotrophic lateral sclerosis expressing mutant superoxide dismutase 1, CATS transcript and protein levels are significantly upregulated in spinal cord and lower brain regions displaying neuronal degeneration; Mus musculus [Wendt 2008]
- leucocyte CatS deficiency leads to a markedly altered plaque morphology and composition, which can in part be attributed to fewer elastic lamina ruptures and a higher resistance of macrophages to apoptosis and necrosis; Mus musculus [de Nooijer 2009]
- macrophage endosomal extracts even show a 600fold higher CatS activity compared with lysosomal extracts; Homo sapiens [Luetzner 2008]
- osteogenic activity decreases in apolipoprotein-/-/catS-/- mouse aortas with chronic renal disease; Mus musculus [Aikawa 2009]
- the median tear CTSS activity in patients with Sjögren's syndrome is 4.1fold higher than that in patients with other autoimmune diseases, 2.1fold higher than that in patients with nonspecific dry eye disease, and 41.1fold higher than that in healthy control subjects; Homo sapiens [Hamm-Alvarez 2014]
- the number of CATS immunopositive cells with glial morphology clearlyincreases in 4-week- and 26-30-month old mice; Mus musculus [Wendt 2008]
- up-regulation of cathepsin S transcript during the early stage of Edwardsiella ictaluri infection, leading to speculate that CTSS may play a role in infection; Ictalurus punctatus [Yeh 2008]
- 0.582 µmol/min/mg; Bos taurus [Kirschke 1989]
- 7200 µmol/min/mg; Homo sapiens [Brömme 1993]

Function:
- catalytic residues are Gln132, Cys138, His274, and Asn294; Tachysurus fulvidraco [Wang 2017]
- enzyme SoCatS possesses a peptidase domain with four catalytically essential residues, Gln140, Cys146, His285, and Asn305, Asn305, and a characteristic ERWNI/VN motif of cathepsin L family. The catalytic residue is Cys146. Enzyme structure homology modelling, the enzyme structure displays a typical papain-type fold, overview; Sciaenops ocellatus [Sun 2016]
- evolution (cathepsin S homologues are papain-like proteases. SoCatS is evolutionally close to the cathepsin S of other teleost fish (with 60-90% overall sequence identities), especially to Miichthys miiuy (Sciaena miiuy), a member of Sciaenidae family like red drum); Sciaenops ocellatus [Sun 2016]
- malfunction (CatS knockdown leads to defective endothelial cell invasion, proliferation, and tube formation as shown in CatS knockout mice and CatS silincing in HUVEC cells); Mus musculus [Li 2015]
- malfunction (cathepsin S (CTSS) activity is increased in tears of Sjögren's syndrome patients. This elevated CTSS may contribute to ocular surface inflammation. Cells with reduced PAR-2 expression show reduced ability of chronic CTSS to induce gene expression of pro-inflammatory cytokines and proteases. Acute exposure to heat-inactivated CTSS does not induce pro-inflammatory cytokines); Homo sapiens [BRENDA reference 753917]
- malfunction (cathepsin S deficiency as shown in knockout mice induces a high bone turnover, leading to less dense bone and trabecular thinning despite normal bone mass); Mus musculus [Rauner 2014]
- malfunction (in vitro transcriptome analysis and experiments using siRNA or specific Cat-S and PAR2 antagonists revealed that Cat-S specifically impaired the integrity and barrier function of glomerular endothelial cells selectively through PAR2); Mus musculus [Kumar Vr 2016]
- malfunction (in vitro transcriptome analysis and experiments using siRNA or specific Cat-S and PAR2 antagonists revealed that Cat-S specifically impaired the integrity and barrier function of glomerular endothelial cells selectively through PAR2. Extrinsic and intrinsic Cat-S triggers endothelial cell injury and microvascular permeability through PAR2 in vivo. Cat-S-induced monolayer disruption is prevented by Cat-S. Extrinsic and intrinsic Cat-S triggers endothelial cell injury and microvascular permeability through PAR2 in vivo); Homo sapiens [Kumar Vr 2016]
- malfunction (silencing of CatS impairs the HUVEC invasion, proliferation and tubulogenesis); Homo sapiens [Li 2015]
- malfunction (the population of CD11c+ dendritic cells is significantly increased in the splenic marginal zone (MZ) locally of wild-type (DBA/2) mice with splenomegaly but not in that of CatS deficient (CatS-/-) mice after systemic exposure to lipopolysaccharide from Porphyromonas gingivalis (PgLPS) for 7 consecutive days); Mus musculus [Dekita 2017]
- metabolism (cathepsin S cleaves cathepsin K (cathepsin cannibalism) which reduces the total elastin- and collagen-degradative activity in the multiple cathepsin system. Cathepsin cannibalism protects type I collagen through a reduction in the amount of highly collagenolytic cathepsin K available due to cathepsin S degradation of cathepsin K); Homo sapiens [Barry 2012]
- physiological function (CatS activity controls ischemia-induced neovascularization partially via the modulation of PPAR-gamma and VEGF/Akt signaling activation); Mus musculus, Homo sapiens [Li 2015]
- physiological function (by cleaving membrane-anchored CX3CL1 cathepsin S regulates the adhesion of vascular smooth muscle cells and the capture of monocytes to the sites of atherogenesis); Homo sapiens [Fonovic 2013]
- physiological function (cathepsin S (Cat-S) is a cysteine protease that degrades elastic fibers and activates the protease-activated receptor-2 (PAR2) on endothelial cells. Cathepsin S cleavage of protease-activated receptor-2 on endothelial cells promotes microvascular diabetes complications. Cat-S is a monocyte/macrophage-derived circulating PAR2 agonist and mediator of endothelial dysfunction-related microvascular diabetes complications. Extrinsic and intrinsic Cat-S triggers endothelial cell injury and microvascular permeability through PAR2 in vivo, Cat-S specifically induces GEnC dysfunction through PAR2 in vitro); Homo sapiens [Kumar Vr 2016]
- physiological function (cathepsin S (Cat-S) is a cysteine protease that degrades elastic fibers and activates the protease-activated receptor-2 (PAR2) on endothelial cells. Cathepsin S cleavage of protease-activated receptor-2 on endothelial cells promotes microvascular diabetes complications. Cat-S is a monocyte/macrophage-derived circulating PAR2 agonist and mediator of endothelial dysfunction-related microvascular diabetes complications. In vitro transcriptome analysis and experiments using siRNA or specific Cat-S and PAR2 antagonists revealed that Cat-S specifically impaired the integrity and barrier function of glomerular endothelial cells selectively through PAR2. Delayed treatment of type 2 diabetic db/db mice with Cat-S or PAR2 inhibitors attenuates albuminuria and glomerulosclerosis (indicators of diabetic nephropathy) and attenuates albumin leakage into the retina and other structural markers of diabetic retinopathy); Mus musculus [Kumar Vr 2016]
- physiological function (cathepsin S (CatS) is involved in Th17 differentiation through the upregulation of interleukin-6 by activating PAR-2 after systemic exposure to lipopolysaccharide from Porphyromonas gingivalis (PgLPS). Lysosomal proteinase CatS is known to be involved in dendritic cell functions. CatS is essential for the production of interleukin-6 by splenic CD11cC dendritic cells after systemic exposure to PgLPS); Mus musculus [Dekita 2017]

References:
[Maciewicz 1988] Maciewicz, R.A.; Etherington, D.J. A comparison of four cathepsins (B, L, N and S) with collagenolytic activity from rabbit spleen (1988), Biochem. J., 256, 433-440.
[Baker 2003] Baker, S.M.; Karlsson, L.; Thurmond, R.L. Cloning, expression, purification, and activity of dog (Canis familiaris) and monkey (Saimiri boliviensis) cathepsin S (2003), Protein Expr. Purif., 28, 93-101.
[Mason 2001] Mason, C.S.; Lamers, M.B.; Henderson, I.M.; Monk, T.; Williams, D.H. Baculoviral expression and characterization of rodent cathepsin S (2001), Protein Expr. Purif., 23, 45-54.
[Schmid 1997] Schmid, H.; Koop, M.; Utermann, S.; Lambacher, L.; Mayer, P.; Schaefer, L. Specific catalytic activity of cathepsin S in comparison to cathepsins B and L along the rat nephron (1997), Biol. Chem., 378, 61-69.
[Kirschke 1986] Kirschke, H.; Schmidt, I.; Wiederanders, B. Cathepsin S. The cysteine proteinase from bovine lymphoid tissue is distinct from cathepsin L (EC 3.4.22.15) (1986), Biochem. J., 240, 455-459.
[Brömme 1989] Brömme, D.; Steinert, A.; Friebe, S.; Fittkau, S.; Wiederanders, B.; Kirschke, H. The specificity of bovine spleen cathepsin S. A comparison with rat liver cathepsins L and B (1989), Biochem. J., 264, 475-481.
[Kirschke 1989] Kirschke, H.; Wiederanders, B.; Brömme, D.; Rinne, A. Cathepsin S from bovine spleen. Purification, distribution, intracellular localization and action on proteins (1989), Biochem. J., 264, 467-473.
[Brömme 1996] Brömme, D.; McGrath, M.E. High level expression and crystallization of recombinant human cathepsin S (1996), Protein Sci., 5, 789-791.
[Brömme 1993] Brömme, D.; Bonneau, P.R.; Lachance, P.; Wiederanders, B.; Kirschke, H.; Peters, C.; Thomas, D.Y.; Storer, A.C.; Vernet, T. Functional expression of human cathepsin S in Saccharomyces cerevisiae. Purification and characterization of the recombinant enzyme (1993), J. Biol. Chem., 268, 4832-4838.
[Liu 2006] Liu, J.; Ma, L.; Yang, J.; Ren, A.; Sun, Z.; Yan, G.; Sun, J.; Fu, H.; Xu, W.; Hu, C.; Shi, G.P. Increased serum cathepsin S in patients with atherosclerosis and diabetes (2006), Atherosclerosis, 186, 411-419.
[Rueckrich 2006] Rueckrich, T.; Brandenburg, J.; Cansier, A.; Mueller, M.; Stevanovic, S.; Schilling, K.; Wiederanders, B.; Beck, A.; Melms, A.; Reich, M.; Driessen, C.; Kalbacher, H. Specificity of human cathepsin S determined by processing of peptide substrates and MHC class II-associated invariant chain (2006), Biol. Chem., 387, 1503-1511.
[Novinec 2007] Novinec, M.; Grass, R.N.; Stark, W.J.; Turk, V.; Baici, A.; Lenarcic, B. Interaction between human cathepsins K, L, and S and elastins: mechanism of elastinolysis and inhibition by macromolecular inhibitors (2007), J. Biol. Chem., 282, 7893-7902.
[Patterson 2006] Patterson, A.W.; Wood, W.J.; Hornsby, M.; Lesley, S.; Spraggon, G.; Ellman, J.A. Identification of selective, nonpeptidic nitrile inhibitors of cathepsin S using the substrate activity screening method (2006), J. Med. Chem., 49, 6298-6307.
[Kramer 2007] Kramer, G.; Paul, A.; Kreusch, A.; Schueler, S.; Wiederanders, B.; Schilling, K. Optimized folding and activation of recombinant procathepsin L and S produced in Escherichia coli (2007), Protein Expr. Purif., 54, 147-156.
[de Nooijer 2009] de Nooijer, R.; Bot, I.; von der Thuesen, J.H.; Leeuwenburgh, M.A.; Overkleeft, H.S.; Kraaijeveld, A.O.; Dorland, R.; van Santbrink, P.J.; van Heiningen, S.H.; Westra, M.M.; Kovanen, P.T.; Jukema, J.W.; van der Wall, E.E.; van Berkel, T.J.; Shi, G.P.; Biessen, E.A. Leukocyte cathepsin S is a potent regulator of both cell and matrix turnover in advanced atherosclerosis (2009), Arterioscler. Thromb. Vasc. Biol., 29, 188-194.
[Leichsenring 2008] Leichsenring, A.; Baecker, I.; Wendt, W.; Andriske, M.; Schmitz, B.; Stichel, C.C.; Luebbert, H. Differential expression of cathepsin S and X in the spinal cord of a rat neuropathic pain model (2008), BMC Neurosci., 9, 80.
[Wendt 2008] Wendt, W.; Luebbert, H.; Stichel, C.C. Upregulation of cathepsin S in the aging and pathological nervous system of mice (2008), Brain Res., 1232, 7-20.
[Aikawa 2009] Aikawa, E.; Aikawa, M.; Libby, P.; Figueiredo, J.L.; Rusanescu, G.; Iwamoto, Y.; Fukuda, D.; Kohler, R.H.; Shi, G.P.; Jaffer, F.A.; Weissleder, R. Arterial and aortic valve calcification abolished by elastolytic cathepsin S deficiency in chronic renal disease (2009), Circulation, 119, 1785-1794.
[Spielmann 2008] Spielmann, N.; Mutch, D.M.; Rousseau, F.; Tores, F.; Hager, J.; Bertrais, S.; Basdevant, A.; Tounian, P.; Dubern, B.; Galan, P.; Clement, K. Cathepsin S genotypes are associated with Apo-A1 and HDL-cholesterol in lean and obese French populations (2008), Clin. Genet., 74, 155-163.
[Polyakova 2009] Polyakova, O.; Dear, D.; Stern, I.; Martin, S.; Hirst, E.; Bawumia, S.; Nash, A.; Dodson, G.; Bronstein, I.; Bayley, P.M. Proteolysis of prion protein by cathepsin S generates a soluble beta-structured intermediate oligomeric form, with potential implications for neurotoxic mechanisms (2009), Eur. Biophys. J., 38, 209-218.
[Luetzner 2008] Luetzner, N.; Kalbacher, H. Quantifying cathepsin S activity in antigen presenting cells using a novel specific substrate (2008), J. Biol. Chem., 283, 36185-36194.
[Yeh 2008] Yeh, H.Y.; Klesius, P.H. Molecular cloning, sequencing and characterization of channel catfish (Ictalurus punctatus, Rafinesque 1818) cathepsin S gene (2008), Vet. Immunol. Immunopathol., 126, 382-387.
[Coppini 2010] Coppini, L.P.; Barros, N.M.; Oliveira, M.; Hirata, I.Y.; Alves, M.F.; Paschoalin, T.; Assis, D.M.; Juliano, M.A.; Puzer, L.; Broemme, D.; Carmona, A.K. Plasminogen hydrolysis by cathepsin S and identification of derived peptides as selective substrate for cathepsin V and cathepsin L inhibitor (2010), Biol. Chem., 391, 561-570.
[Oliveira 2010] Oliveira, M.; Torquato, R.J.; Alves, M.F.; Juliano, M.A.; Broemme, D.; Barros, N.M.; Carmona, A.K. Improvement of cathepsin S detection using a designed FRET peptide based on putative natural substrates (2010), Peptides, 31, 562-567.
[Hamm-Alvarez 2014] Hamm-Alvarez, S.; Janga, S.; Edman, M.; Madrigal, S.; Shah, M.; Frousiakis, S.; Renduchintala, K.; Zhu, J.; Bricel, S.; Silka, K.; Bach, D.; Heur, M.; Christianakis, S.; Arkfeld, D.; Irvine, J.; Mack, W.; Stohl, W. Tear cathepsin s as a candidate biomarker for sjögrens syndrome (2014), Arthritis Rheumatol., 66, 1872-1881.
[Fonovic 2013] Fonovic, U.P.; Jevnikar, Z.; Kos, J. Cathepsin S generates soluble CX3CL1 (fractalkine) in vascular smooth muscle cells (2013), Biol. Chem., 394, 1349-1352.
[Rauner 2014] Rauner, M.; Foeger-Samwald, U.; Kurz, M.F.; Bruenner-Kubath, C.; Schamall, D.; Kapfenberger, A.; Varga, P.; Kudlacek, S.; Wutzl, A.; Hoeger, H.; Zysset, P.K.; Shi, G.P.; Hofbauer, L.C.; Sipos, W.; Pietschmann, P. Cathepsin S controls adipocytic and osteoblastic differentiation, bone turnover, and bone microarchitecture (2014), Bone, 64, 281-287.
[Li 2015] Li, X.; Cheng, X.W.; Hu, L.; Wu, H.; Guo-Ping, H.; Hao, C.N.; Jiang, H.; Zhu, E.; Huang, Z.; Inoue, A.; Sasaki, T.; Du, Q.; Takeshita, K.; Okumura, K.; Murohara, T.; Kuzuya, M. Cathepsin S activity controls ischemia-induced neovascularization in mice (2015), Int. J. Cardiol., 183, 198-208.
[Barry 2012] Barry, Z.T.; Platt, M.O. Cathepsin S cannibalism of cathepsin K as a mechanism to reduce type I collagen degradation (2012), J. Biol. Chem., 287, 27723-27730.
[Wang 2017] Wang, Y.; Liu, X.; Lv, S.; Ren, J.; Ke, F. Identification and activity of a paralog of cathepsin S from yellow catfish (Pelteobagrus fulvidraco) involved in immune response (2017), Fish Shellfish Immunol., 61, 16-23 .
[Dekita 2017] Dekita, M.; Wu, Z.; Ni, J.; Zhang, X.; Liu, Y.; Yan, X.; Nakanishi, H.; Takahashi, I. Cathepsin S is involved in Th17 differentiation through the upregulation of IL-6 by activating PAR-2 after systemic exposure to lipopolysaccharide from Porphyromonas gingivalis (2017), Front. Pharmacol., 8, 470 .
[Sun 2016] Sun, B.G.; Chi, H. Cathepsin S of Sciaenops ocellatus identification, transcriptional expression and enzymatic activity (2016), Int. J. Biol. Macromol., 82, 76-82 .
[BRENDA reference 753917] BRENDA reference 753917 
[Kumar Vr 2016] Kumar Vr, S.; Darisipudi, M.N.; Steiger, S.; Devarapu, S.K.; Tato, M.; Kukarni, O.P.; Mulay, S.R.; Thomasova, D.; Popper, B.; Demleitner, J.; Zuchtriegel, G.; Reichel, C.; Cohen, C.D.; Lindenmeyer, M.T.; Liapis, H.; Moll, S.; Reid, E.; Stitt, A.W.; Schott, B.; Gruner, S.; Haap, W.; Ebeling, M.; Hartmann, G. Cathepsin S cleavage of protease-activated receptor-2 on endothelial cells promotes microvascular diabetes complications (2016), J. Am. Soc. Nephrol., 27, 1635-1649 .